Category: Blastocyst Disintegration
Organism: Homo sapiens
Source: DisGeNet, disease

Members (7):
1. GPX4, GRK2, LCMT1, LIF, PARG, SLC31A1, UBE2N